Regulon: T-box(Trp) regulon
Species: Pediococcus pentosaceus ATCC 25745
Database: RegPrecise 3
Biological process: Amino acid metabolism
Effector: Trp-tRNA
Regulator family: RF00230
Regulog: T-box(Trp) - Lactobacillaceae
Regulator type: RNA regulatory element
Size: 1 genes in 1 operons
Method: comparative genomics reconstruction; positions are relative to the first gene's start codon

Regulated operons:
- trpS. Element: TTTAAAATGAAAGTA... at -215 (score 63.8). Genes: trpS (PEPE_0256): Tryptophanyl-tRNA synthetase (EC 6.1.1.2) ## type 2.
